glucosamine 3-O-sulfate
Homo sapiens, Comparative Toxicogenomics Database, MeSH C065632

Glucosamine 3-O-sulfate results in decreased expression of mRNA:
- ACAN, ADAMTS1, ADAMTS5, MMP3, TIMP3 (PMID 16300972)

Glucosamine 3-O-sulfate results in increased expression of mRNA:
- COL2A1 (PMID 16300972)
